4-phenylbutyric acid (part 2 of 2)
Rattus norvegicus, Comparative Toxicogenomics Database, MeSH C075773

- 4-phenylbutyric acid inhibits the reaction [Acrylamide promotes the reaction [elaidic acid results in increased expression of HSPA5 protein]] (PMID 38740238)
- 4-phenylbutyric acid inhibits the reaction [[Air Pollutants results in increased abundance of Particulate Matter] which results in increased expression of HSPA5 protein] (PMID 39442789)
- 4-phenylbutyric acid inhibits the reaction [[Cadmium Chloride results in increased abundance of Cadmium] which results in increased expression of HSPA5 protein] (PMID 38001299)
- 4-phenylbutyric acid inhibits the reaction [Chlormequat results in increased expression of HSPA5 protein] (PMID 34958886)
- 4-phenylbutyric acid inhibits the reaction [Dibutyl Phthalate results in increased expression of HSPA5 protein] (PMID 26804720)
- 4-phenylbutyric acid inhibits the reaction [elaidic acid promotes the reaction [Acrylamide results in increased expression of HSPA5 protein]] (PMID 38740238)
- 4-phenylbutyric acid inhibits the reaction [Glucosamine results in increased expression of HSPA5 mRNA] (PMID 20165829)
- 4-phenylbutyric acid inhibits the reaction [[INS co-treated with Acrylamide] results in increased expression of HSPA5 protein] (PMID 38604440)
- 4-phenylbutyric acid inhibits the reaction [[Lipopolysaccharides co-treated with Galactosamine] results in increased expression of HSPA5 mRNA] (PMID 28844859)
- 4-phenylbutyric acid inhibits the reaction [[Lipopolysaccharides co-treated with Galactosamine] results in increased expression of HSPA5 protein] (PMID 28844859)
- 4-phenylbutyric acid inhibits the reaction [Lipopolysaccharides results in increased expression of HSPA5 protein] (PMID 37654027)
- 4-phenylbutyric acid inhibits the reaction [Pyrazinamide results in increased expression of HSPA5 protein] (PMID 28063906)
- 4-phenylbutyric acid inhibits the reaction [Streptozocin results in increased expression of HSPA5 protein] (PMID 30980806)
- 4-phenylbutyric acid inhibits the reaction [tetrachlorobenzoquinone results in increased expression of HSPA5 protein] (PMID 27484784)
- 4-phenylbutyric acid inhibits the reaction [Thapsigargin results in increased expression of HSPA5 mRNA] (PMID 28844859)
- 4-phenylbutyric acid inhibits the reaction [Thapsigargin results in increased expression of HSPA5 protein] (PMID 28844859)
- 4-phenylbutyric acid inhibits the reaction [Tunicamycin results in increased expression of HSPA5 mRNA] (PMID 28844859)
- 4-phenylbutyric acid inhibits the reaction [[Air Pollutants results in increased abundance of Particulate Matter] which results in decreased expression of HSPA9 protein] (PMID 39442789)
- 4-phenylbutyric acid inhibits the reaction [Lipopolysaccharides results in increased secretion of IL18 protein] (PMID 37654027)
- 4-phenylbutyric acid inhibits the reaction [Lipopolysaccharides results in increased secretion of IL1B protein] (PMID 37654027)
- 4-phenylbutyric acid inhibits the reaction [Glucosamine inhibits the reaction [INS1 results in increased uptake of Deoxyglucose]] (PMID 20165829)
- 4-phenylbutyric acid inhibits the reaction [Dibutyl Phthalate results in increased cleavage of MAP1LC3B protein] (PMID 26804720)
- 4-phenylbutyric acid inhibits the reaction [Lipopolysaccharides results in increased lipidation of MAP1LC3B protein] (PMID 37654027)
- 4-phenylbutyric acid inhibits the reaction [Cytotoxins results in increased phosphorylation of MAPK1 protein] (PMID 21147958)
- 4-phenylbutyric acid inhibits the reaction [Cytotoxins results in increased phosphorylation of MAPK3 protein] (PMID 21147958)
- 4-phenylbutyric acid inhibits the reaction [Cytotoxins results in increased phosphorylation of MAPK8 protein] (PMID 21147958)
- 4-phenylbutyric acid inhibits the reaction [Cytotoxins results in increased phosphorylation of MAPK9 protein] (PMID 21147958)
- 4-phenylbutyric acid inhibits the reaction [Glucosamine results in decreased expression of MEF2A mRNA] (PMID 20165829)
- 4-phenylbutyric acid inhibits the reaction [Glucosamine results in decreased expression of MEF2A protein] (PMID 20165829)
- 4-phenylbutyric acid inhibits the reaction [[Lipopolysaccharides co-treated with Galactosamine] results in decreased expression of MET mRNA] (PMID 28844859)
- 4-phenylbutyric acid inhibits the reaction [[Air Pollutants results in increased abundance of Particulate Matter] which results in decreased expression of MFN2 protein] (PMID 39442789)
- 4-phenylbutyric acid inhibits the reaction [Streptozocin results in increased expression of NCF1 mRNA] (PMID 20399799)
- 4-phenylbutyric acid inhibits the reaction [Streptozocin results in increased expression of NCF1 protein] (PMID 20399799)
- 4-phenylbutyric acid inhibits the reaction [Streptozocin results in increased expression of NFE2L2 mRNA] (PMID 20399799)
- 4-phenylbutyric acid inhibits the reaction [Streptozocin results in increased expression of NFE2L2 protein] (PMID 20399799)
- 4-phenylbutyric acid inhibits the reaction [Lipopolysaccharides results in increased expression of NLRP3 protein] (PMID 37654027)
- [4-phenylbutyric acid results in increased expression of PARK7 protein] which results in decreased susceptibility to Hydrogen Peroxide (PMID 21372141)
- [4-phenylbutyric acid results in increased expression of PARK7 protein] which results in decreased susceptibility to Oxidopamine (PMID 21372141)
- 4-phenylbutyric acid inhibits the reaction [Methamphetamine results in increased cleavage of PARP1 protein] (PMID 34214594)
- 4-phenylbutyric acid inhibits the reaction [Glucosamine results in decreased expression of PPARGC1A mRNA] (PMID 20165829)
- 4-phenylbutyric acid inhibits the reaction [Glucosamine results in decreased expression of PPARGC1A protein] (PMID 20165829)
- 4-phenylbutyric acid inhibits the reaction [[Air Pollutants results in increased abundance of Particulate Matter] which results in decreased expression of RMDN3 protein] (PMID 39442789)
- 4-phenylbutyric acid inhibits the reaction [Chlormequat results in increased expression of RNF185 protein] (PMID 34958886)
- 4-phenylbutyric acid inhibits the reaction [Glucosamine results in decreased expression of SLC2A4 mRNA] (PMID 20165829)
- 4-phenylbutyric acid inhibits the reaction [Glucosamine results in decreased expression of SLC2A4 protein] (PMID 20165829)
- 4-phenylbutyric acid inhibits the reaction [cobaltous chloride results in decreased expression of SOD3 mRNA] (PMID 21804221)
- 4-phenylbutyric acid inhibits the reaction [Streptozocin results in decreased expression of SYVN1 protein] (PMID 30980806)
- 4-phenylbutyric acid inhibits the reaction [[Cadmium Chloride results in increased abundance of Cadmium] which results in increased expression of TMEM132A mRNA] (PMID 38001299)
- 4-phenylbutyric acid inhibits the reaction [Streptozocin results in increased expression of TP53 protein] (PMID 30980806)
- 4-phenylbutyric acid inhibits the reaction [Streptozocin results in increased expression of UBA1 protein] (PMID 30980806)
- 4-phenylbutyric acid inhibits the reaction [Chlormequat results in increased expression of UBE2D1 protein] (PMID 34958886)
- 4-phenylbutyric acid inhibits the reaction [Streptozocin results in increased expression of UCHL1 protein] (PMID 30980806)
- 4-phenylbutyric acid inhibits the reaction [Streptozocin results in increased expression of UCHL5 protein] (PMID 30980806)
- 4-phenylbutyric acid inhibits the reaction [[Air Pollutants results in increased abundance of Particulate Matter] which results in decreased expression of VAPB protein] (PMID 39442789)
- 4-phenylbutyric acid inhibits the reaction [Streptozocin results in increased expression of VCP protein] (PMID 30980806)
- 4-phenylbutyric acid inhibits the reaction [[Air Pollutants results in increased abundance of Particulate Matter] which results in decreased expression of VDAC1 protein] (PMID 39442789)
- 4-phenylbutyric acid inhibits the reaction [[Lipopolysaccharides co-treated with Galactosamine] results in increased expression of VEGFA mRNA] (PMID 28844859)
- 4-phenylbutyric acid inhibits the reaction [Thapsigargin results in increased expression of VEGFA mRNA] (PMID 28844859)
- 4-phenylbutyric acid inhibits the reaction [Thapsigargin results in increased expression of VEGFA protein] (PMID 28844859)
- 4-phenylbutyric acid inhibits the reaction [Tunicamycin results in increased expression of VEGFA mRNA] (PMID 28844859)
- 4-phenylbutyric acid inhibits the reaction [Tunicamycin results in increased expression of VEGFA protein] (PMID 28844859)
- 4-phenylbutyric acid inhibits the reaction [alpha-Chlorohydrin results in increased expression of XBP1 protein alternative form] (PMID 33651226)
- 4-phenylbutyric acid inhibits the reaction [[Cadmium Chloride results in increased abundance of Cadmium] which results in increased expression of XBP1 mRNA] (PMID 38001299)
- 4-phenylbutyric acid inhibits the reaction [[Cadmium Chloride results in increased abundance of Cadmium] which results in increased expression of XBP1 protein] (PMID 38001299)
- 4-phenylbutyric acid inhibits the reaction [Glucosamine results in increased expression of XBP1 mRNA] (PMID 20165829)
- 4-phenylbutyric acid inhibits the reaction [Methamphetamine results in increased expression of XBP1 protein alternative form] (PMID 34214594)

Effects on cell and tissue processes:
- 4-phenylbutyric acid inhibits the reaction [6-chloro-2,3,4,9-tetrahydro-1H-carbazole-1-carboxamide results in increased apoptotic process], in Fetus, Metatarsal Bones (PMID 29653943)
- 4-phenylbutyric acid inhibits the reaction [[Cadmium Chloride results in increased abundance of Cadmium] which results in increased apoptotic process], in Liver, Cell Line, Transformed (PMID 38001299)
- 4-phenylbutyric acid inhibits the reaction [Methamphetamine results in increased apoptotic process], in Aorta, Muscle, Smooth (PMID 34214594)
- 4-phenylbutyric acid inhibits the reaction [SIRT1 protein affects apoptotic process], in Fetus, Metatarsal Bones, Chondrocytes, Cells, Cultured (PMID 29653943)
- 4-phenylbutyric acid inhibits the reaction [Streptozocin results in increased apoptotic process], in Muscle, Skeletal (PMID 30980806)
- 4-phenylbutyric acid inhibits the reaction [Acrylamide promotes the reaction [[elaidic acid affects ATP metabolic process] which results in decreased abundance of Adenosine Triphosphate]], in Hepatic Stellate Cells, Cell Line, Transformed, Mitochondria (PMID 38740238)
- 4-phenylbutyric acid inhibits the reaction [elaidic acid promotes the reaction [[Acrylamide affects ATP metabolic process] which results in decreased abundance of Adenosine Triphosphate]], in Hepatic Stellate Cells, Cell Line, Transformed, Mitochondria (PMID 38740238)
- 4-phenylbutyric acid inhibits the reaction [6-chloro-2,3,4,9-tetrahydro-1H-carbazole-1-carboxamide results in decreased bone growth], in Fetus, Metatarsal Bones, Cells, Cultured (PMID 29653943)
- 4-phenylbutyric acid inhibits the reaction [SIRT1 protein affects cell population proliferation], in Fetus, Metatarsal Bones, Chondrocytes, Cells, Cultured (PMID 29653943)
- 4-phenylbutyric acid inhibits the reaction [Acrylamide promotes the reaction [[elaidic acid affects cellular calcium ion homeostasis] which results in increased abundance of Calcium]], in Hepatic Stellate Cells, Cell Line, Transformed (PMID 38740238)
- 4-phenylbutyric acid inhibits the reaction [elaidic acid promotes the reaction [[Acrylamide affects cellular calcium ion homeostasis] which results in increased abundance of Calcium]], in Hepatic Stellate Cells, Cell Line, Transformed (PMID 38740238)
- 4-phenylbutyric acid analog inhibits the reaction [Tunicamycin results in decreased cellular metabolic process], in PC12 Cells (PMID 33661518)
- 4-phenylbutyric acid inhibits the reaction [4-methyl-2,4-bis(4-hydroxyphenyl)pent-1-ene results in decreased cellular metabolic process], in Insulin-Secreting Cells, Cell Line (PMID 33922211)
- 4-phenylbutyric acid inhibits the reaction [[Cadmium Chloride results in increased abundance of Cadmium] which results in decreased cellular metabolic process], in Liver, Cell Line, Transformed (PMID 38001299)
- 4-phenylbutyric acid results in increased cellular metabolic process, in Liver, Cell Line, Transformed (PMID 38001299)
- 4-phenylbutyric acid inhibits the reaction [6-chloro-2,3,4,9-tetrahydro-1H-carbazole-1-carboxamide results in decreased chondrocyte hypertrophy], in Fetus, Metatarsal Bones (PMID 29653943)
- 4-phenylbutyric acid inhibits the reaction [6-chloro-2,3,4,9-tetrahydro-1H-carbazole-1-carboxamide results in decreased chondrocyte proliferation], in Fetus, Metatarsal Bones (PMID 29653943)
- 4-phenylbutyric acid inhibits the reaction [Streptozocin results in increased endopeptidase activity], in Muscle, Skeletal (PMID 30980806)
- 4-phenylbutyric acid inhibits the reaction [tetrachlorobenzoquinone results in increased endoplasmic reticulum to cytosol transport], in PC12 Cells (PMID 28823167)
- 4-phenylbutyric acid inhibits the reaction [[tetrachlorobenzoquinone results in increased endoplasmic reticulum to cytosol transport] which affects the localization of P4HB protein], in PC12 Cells (PMID 28823167)
- 4-phenylbutyric acid inhibits the reaction [[tetrachlorobenzoquinone results in increased endoplasmic reticulum to cytosol transport] which affects the localization of PDIA3 protein], in PC12 Cells (PMID 28823167)
- 4-phenylbutyric acid inhibits the reaction [[Lipopolysaccharides co-treated with Galactosamine] results in increased L-aspartate:2-oxoglutarate aminotransferase activity], in Serum (PMID 28844859)
- 4-phenylbutyric acid inhibits the reaction [elaidic acid promotes the reaction [[Acrylamide affects regulation of mitochondrial membrane potential] which results in increased membrane depolarization]], in Hepatic Stellate Cells, Cell Line, Transformed, Mitochondria (PMID 38740238)
- 4-phenylbutyric acid inhibits the reaction [[Air Pollutants results in increased abundance of Particulate Matter] which affects memory] (PMID 39442789)
- 4-phenylbutyric acid inhibits the reaction [[Air Pollutants results in increased abundance of Particulate Matter] which affects mitochondria-associated endoplasmic reticulum membrane], in Hippocampus, Mitochondria (PMID 39442789)
- 4-phenylbutyric acid inhibits the reaction [Acrylamide promotes the reaction [[elaidic acid affects mitochondrial calcium ion homeostasis] which results in increased abundance of Calcium]], in Hepatic Stellate Cells, Cell Line, Transformed, Mitochondria (PMID 38740238)
- 4-phenylbutyric acid inhibits the reaction [elaidic acid promotes the reaction [[Acrylamide affects mitochondrial calcium ion homeostasis] which results in increased abundance of Calcium]], in Hepatic Stellate Cells, Cell Line, Transformed, Mitochondria (PMID 38740238)
- 4-phenylbutyric acid inhibits the reaction [alpha-Chlorohydrin affects mitochondrial membrane organization], in Kidney, Mitochondrial Membranes (PMID 33651226)
- 4-phenylbutyric acid inhibits the reaction [[Air Pollutants results in increased abundance of Particulate Matter] which affects mitochondrion organization], in Hippocampus, Mitochondria (PMID 39442789)
- 4-phenylbutyric acid inhibits the reaction [Oxygen deficiency results in increased positive regulation of apoptotic process], in Myocytes, Cardiac, Cells, Cultured (PMID 25450231)
- 4-phenylbutyric acid inhibits the reaction [Oxygen deficiency results in increased positive regulation of cell migration], in Heart, Fibroblasts, Cells, Cultured (PMID 25450231)
- 4-phenylbutyric acid inhibits the reaction [Oxygen deficiency results in increased positive regulation of cell population proliferation], in Heart, Fibroblasts, Cells, Cultured (PMID 25450231)
- 4-phenylbutyric acid inhibits the reaction [Oxygen deficiency results in decreased positive regulation of mitochondrial membrane potential], in Myocytes, Cardiac, Cells, Cultured (PMID 25450231)
- 4-phenylbutyric acid inhibits the reaction [Streptozocin results in increased protein ubiquitination], in Muscle, Skeletal (PMID 30980806)
- 4-phenylbutyric acid inhibits the reaction [Acrylamide promotes the reaction [[elaidic acid results in increased reactive oxygen species metabolic process] which results in increased abundance of Reactive Oxygen Species]], in Hepatic Stellate Cells, Cell Line, Transformed, Mitochondria (PMID 38740238)
- 4-phenylbutyric acid inhibits the reaction [[[Cadmium Chloride results in increased abundance of Cadmium] which results in increased reactive oxygen species metabolic process] which results in increased abundance of Reactive Oxygen Species], in Liver, Cell Line, Transformed, Intracellular Space (PMID 38001299)
- 4-phenylbutyric acid inhibits the reaction [elaidic acid promotes the reaction [[Acrylamide results in increased reactive oxygen species metabolic process] which results in increased abundance of Reactive Oxygen Species]], in Hepatic Stellate Cells, Cell Line, Transformed, Mitochondria (PMID 38740238)
- 4-phenylbutyric acid inhibits the reaction [Dibutyl Phthalate results in increased response to endoplasmic reticulum stress], in Testis, Germ Cells (PMID 26804720)
- 4-phenylbutyric acid inhibits the reaction [[Chlormequat affects testosterone secretion] which results in decreased abundance of Testosterone], in Leydig Cells, Cells, Cultured (PMID 34958886)
